NSUN7 (Homo sapiens): relations recorded in Comparative Toxicogenomics Database
Pathway Commons computed the links between genes from records about chemicals. Many just mean that two genes share a chemical or a treatment in the cited papers.

NSUN7 has its expression controlled by NOG [PMID 27188386].
NSUN7 is affected by 17beta-estradiol [PMID 22217510, 31614463]; 5-aza-2'-deoxycytidine [PMID 23300844]; aflatoxin B1 [PMID 27153756]; all-trans-retinoic acid [PMID 23724009]; arsenite(3-) [PMID 23974009]; belinostat [PMID 27188386]; benzo[a]pyrene [PMID 27901495]; cisplatin [PMID 23300844]; dorsomorphin [PMID 27188386]; entinostat [PMID 27188386]; nickel atom [PMID 24768652, 25583101]; norethisterone acetate [PMID 22217510]; rotenone [PMID 29955902]; silicon dioxide [PMID 25895662]; trichostatin A [PMID 24935251, 26272509, 27188386]; valproic acid [PMID 23179753, 24383497, 24935251, 25192806, 25979313, 26272509 and 2 more].